(Glc)1 (Neu5Ac)2 (Cer)1
KEGG glycan G01928

[Properties]
- Mass: 744.7 (Cer)
- Composition: (Glc)1 (Neu5Ac)2 (Cer)1

[Cross-references]
- CCSD
- GlyTouCan: G95904OG
- JCGGDB: JCGG-STR024507
